GALR2 (galanin receptor 2)
Signalling relations curated in SPIKE. Organism: Homo sapiens.

Member of: Rhodopsin-gamma (family)